[(3R)-beta-Phenylalanyl]adenylate + CoA <=> AMP + beta-Phenylalanoyl-CoA
KEGG reaction R13498

Equation
[(3R)-beta-Phenylalanyl]adenylate + CoA <=> AMP + beta-Phenylalanoyl-CoA

Compounds
  CoA (C00010, C21H36N7O16P3S)
  AMP (C00020, C10H14N5O7P)
  beta-Phenylalanoyl-CoA (C16833, C30H45N8O17P3S)
  [(3R)-beta-Phenylalanyl]adenylate (C23032)

Enzymes
  (3R)-beta-phenylalanine---CoA ligase (EC 6.2.1.78)

Comment
  the second step of two-step reaction (see R13496, R13497+R13498)
